N-acetylsphingosine
Danio rerio, Comparative Toxicogenomics Database, MeSH C064769

N-acetylsphingosine results in decreased expression of mRNA:
- kdr, nrp1a (PMID 15741222)
